MNXR136132: fatty acid peroxisomal transport via ABC system

Reaction: H(+) [side 1] + ADP [side 1] + tetradecenoyl-CoA [side 1] + phosphate [side 1] = ATP [side 1] + tetradecenoyl-CoA [side 2] + H2O [side 1]
Mass and charge balanced. Transport between compartments.
Compounds:
- H(+) (MNXM1; mnx:PROTON), H, charge 1, SMILES [H+]
- ADP (MNXM40333; chebi:456216), C10H12N5O10P2, charge -3, SMILES NC1=NC=NC2=C1N=CN2[C@@H]1O[C@H](COP(=O)([O-])OP(=O)([O-])[O-])[C@@H](O)[C@H]1O
- tetradecenoyl-CoA (MNXM83848; chebi:26900)
- phosphate (MNXM9; chebi:43474), HO4P, charge -2, SMILES [H]OP(=O)([O-])[O-]
- ATP (MNXM3; chebi:30616), C10H12N5O13P3, charge -4, SMILES NC1=NC=NC2=C1N=CN2[C@@H]1O[C@H](COP(=O)([O-])OP(=O)([O-])OP(=O)([O-])[O-])[C@@H](O)[C@H]1O
- H2O (WATER; mnx:WATER), H2O, charge 0, SMILES [H]O[H]

The same reaction in each source database:
- ModelSEED rxn09851 (fatty acid peroxisomal transport via ABC system; FA141COAabcp; fatty acid transport via ABC system): H2O [inside] + ATP [inside] + Tetradecenoyl-CoA [outside] = ADP [inside] + Phosphate [inside] + H+ [inside] + Tetradecenoyl-CoA [inside]
